rssB regulon
Escherichia coli str. K-12 substr. MG1655, Abasy Atlas

Regulator gene: b1235, regulator of RpoS

Repressed targets (1):
- rpoS (b2741), RNA polymerase, sigma S (sigma 38) factor: weak evidence
